Organism: Mus musculus
EC: 4.2.1.11
Specific function: Glycolytic enzyme the catalyzes the conversion of 2-phosphoglycerate to phosphoenolpyruvate. In addition to glycolysis, involved in various processes such as growth control, hypoxia tolerance and allergic responses. May also function in the intravascular and pericellular fibrinolytic system due to its ability to serve as a receptor and activator of plasminogen on the cell surface of several cell-types such as leukocytes and neurons. Stimulates immunoglobulin production.
Domains: Enolase_C (PF00113), Enolase_N (PF03952)

## Reactions
reaction R00658 (experimental data)

## Pathways
Biosynthesis of amino acids (map01230); Carbon metabolism (map01200); glycolysis; Glycolysis / Gluconeogenesis (map00010); HIF-1 signaling pathway (map04066); RNA degradation (map03018)

## Gene Ontology
Biological process: positive regulation of binding; cellular response to interleukin-7; regulation of vacuole fusion, non-autophagic; canonical glycolysis; in utero embryonic development; glycolysis
Cellular component: synaptic membrane; phosphopyruvate hydratase complex; myelin sheath; neuron projection; growth cone; membrane raft; cell surface; membrane; cell cortex region; extrinsic component of plasma membrane; plasma membrane; cytoplasm; cytosol
Molecular function: GTPase binding; RNA polymerase II transcription regulatory region sequence-specific DNA binding; DNA-binding transcription repressor activity, RNA polymerase II-specific; protein-containing complex binding; heat shock protein binding; phosphopyruvate hydratase activity; enzyme binding; identical protein binding; protein homodimerization activity; RNA binding; magnesium ion binding

## References
PMID 15489334, PMID 16141072, PMID 21183079, PMID 23806337, PMID 2362815, PMID 8427861, PMID 9169614, PMID 11229603, PMID 16139798, PMID 18034455, PMID 23446454

Protein: Alpha-enolase (gene ENO1, UniProt P17182, HMDBP13255); also called 2-phospho-D-glycerate hydro-lyase, Enolase 1, Non-neural enolase, NNE